CD34 (CD34 molecule)
Homo sapiens, PhosphoSitePlus regulatory sites

Protein type: Cell surface; Membrane protein, integral
UniProt: P28906

Modified sites with a known effect (1):
- Y329 phosphorylation: ERLGEDPyYTENGGG | domain CD34_antigen | process: carcinogenesis, induced; cell growth, induced | PMID 38095536
